Oximes
Homo sapiens, Comparative Toxicogenomics Database, MeSH D010091

Oximes results in decreased activity of protein:
- ACHE (PMID 18547553)

Interactions in context:
- Oximes analog inhibits the reaction [Chlorpyrifos results in decreased activity of ACHE protein] (PMID 21983245)
- Oximes analog inhibits the reaction [Diazinon results in decreased activity of ACHE protein] (PMID 21983245)
- Oximes analog inhibits the reaction [Malathion results in decreased activity of ACHE protein] (PMID 21983245)
- Oximes analog inhibits the reaction [Sarin results in decreased activity of ACHE protein] (PMID 21504785)
- Oximes analog inhibits the reaction [VX-agent results in decreased activity of ACHE protein] (PMID 21504785)
- Oximes binds to and results in decreased activity of ACHE protein (PMID 18501885)
- Oximes inhibits the reaction [Isoflurophate results in decreased activity of ACHE protein] (PMID 18344198)
- Oximes inhibits the reaction [Organophosphorus Compounds results in decreased activity of ACHE protein] (PMID 20105433)
- Oximes inhibits the reaction [tabun binds to and results in decreased activity of ACHE protein] (PMID 22975155)
- Oximes inhibits the reaction [tabun results in decreased activity of ACHE protein] (PMID 18501341, 18501885, 18547553)
- Oximes analog inhibits the reaction [cyclohexyl methylphosphonofluoridate results in decreased activity of BCHE protein] (PMID 31863869)
- Oximes analog inhibits the reaction [Sarin results in decreased activity of BCHE protein] (PMID 31863869)
- Oximes analog inhibits the reaction [VX-agent results in decreased activity of BCHE protein] (PMID 31863869)
- Oximes binds to and results in decreased activity of BCHE protein (PMID 18501885)
- Oximes inhibits the reaction [tabun results in decreased activity of BCHE protein] (PMID 22960624)
- Oximes analog binds to and results in increased activity of ESR1 protein (PMID 12628652)
- Oximes analog binds to and results in decreased activity of ESR2 protein (PMID 12628652)
- Oximes analog promotes the reaction [PON1 protein results in increased hydrolysis of and results in decreased activity of 4-nitrophenyl 2-propylmethylphosphonate] (PMID 25304213)
- Oximes analog promotes the reaction [PON1 protein results in increased hydrolysis of and results in decreased activity of ethyl 4-nitrophenyl methylphosphonate] (PMID 25304213)
- Oximes analog promotes the reaction [PON1 protein results in increased hydrolysis of and results in decreased activity of Organophosphorus Compounds] (PMID 25304213)
